Candidate Homo sapiens genes, from OCR of the figure and alias matching: MCM8, DAG1, DMD, NOS1, SGCA, SNTA1, UTRN, SSPN, SGCE, SNTG2, SGCZ, DTNA, DTNB, SGCB, SGCD, SNTB1, SNTG1, PDE1A, PDE2A, PDE4A, PDE4D, PDE8A, PDE6B, PDE8B, PDE1C, PDE3A, PDE3B, PDE4B, PDE4C, PDE6A, PDE6C, PDE7A, PDE9A, PDE1B, PDE10A, PDE7B, PDE11A

Caption: NosP binds NO, which activates NahK autophosphorylation. NahK transfers phosphate to NarR. Phosphorylated NarR exhibits decreased DGC and increased PDE activity, resulting in a decrease in cyclic-di-GMP.
Paper: NosP modulates cyclic-di-GMP signaling in Legionella pneumophila. Jonathan T Fischer, et al. Biochemistry. ;58(42):4325-4334. PMC6812680, F6
Pathway figure: NosP modulates cyclic-di-GMP signaling in Legionella pneumophila
